Brain-derived neurotrophic factor (BDNF) gene expression, reduced leads to Decreased, neuroplasticity
Key event relationship 1447, AOP-Wiki
Upstream event: Brain-derived neurotrophic factor (BDNF) gene expression, reduced
Downstream event: Decreased, neuroplasticity

Part of:
- Network of SSRIs (selective serotonin reuptake inhibitors) (AOP 214)
- Mental stress to agitation (AOP 222)
- Serotonin transporter activation to depression (AOP 224)
- Serotonin transporter activation to agitation (AOP 225)